Pathway figure: Illustration of the signalling pathway
Paper: Employing single-cell RNA sequencing coupled with an array of bioinformatics approaches to ascertain the shared genetic characteristics between osteoporosis and obesity. Dingzhuo Liu, et al. Bone Joint Res. 2024 Oct;13(10). PMC11482281, F8

Caption: Illustration of the signalling pathway. Arg-1, Arginase 1; IL-6, interleukin-6; iNOS, inducible nitric oxide synthase; OPG, osteoprotegerin; RANK, receptor activator of nuclear factor kappa B; RANKL, RANK ligand; TNF-α, tumour necrosis factor alpha
